Type: synthetic organic

Targets:
carbonic anhydrase 1 [CA1] (inhibitor, inhibition; pKi 6.1; human; PMID 31287314)
carbonic anhydrase 12 [CA12] (inhibitor, inhibition; pKi 6.1; human; PMID 31287314)
carbonic anhydrase 2 [CA2] (inhibitor, inhibition; pKi 7.0; human; PMID 31287314)
carbonic anhydrase 4 [CA4] (inhibitor, inhibition; pKi 5.0; human; PMID 31287314)
carbonic anhydrase 9 [CA9] (inhibitor, inhibition; pKi 6.4; human; PMID 31287314)

Ligand: compound 5a [PMID: 31287314]